(4S)-Limonene-1,2-epoxide (cpd20341) in ModelSEED biochemistry

formula C10H16O, charge 0, mass 152.0; SMILES C=C(C)[C@H]1CCC2(C)OC2C1; InChIKey CCEFMUBVSUDRLG-IDKOKCKLSA-N

KEGG C19081

Formed in:
- NADH + O2 + H+ + Limonene => H2O + NAD + (4S)-Limonene-1,2-epoxide (rxn16222, EC 1.14.13.107)
- NADPH + O2 + H+ + Limonene => H2O + NADP + (4S)-Limonene-1,2-epoxide (rxn16226, EC 1.14.13.107)
Consumed in:
- H2O + (4S)-Limonene-1,2-epoxide <=> (1R,2R,4S)-Limonene-1,2-diol (rxn16224, EC 3.3.2.8)